MNXR190772: CDP-Diacylglycerol pyrophostatase (n-C12:0)

Reaction: CMP (MNXM1103302) + H(+) (MNXM1) + 1,2-didodecanoyl-sn-glycerol 3-phosphate (MNXM90509) = CDP-1,2-didodecanoylglycerol (MNXM4507) + H2O (WATER)
Mass and charge balanced.
Compounds:
- CMP (MNXM1103302; chebi:60377), C9H12N3O8P, charge -2, SMILES NC1=NC(=O)N([C@@H]2O[C@H](COP(=O)([O-])[O-])[C@@H](O)[C@H]2O)C=C1
- H(+) (MNXM1; mnx:PROTON), H, charge 1, SMILES [H+]
- 1,2-didodecanoyl-sn-glycerol 3-phosphate (MNXM90509; biggM:pa120), C27H52O8P, charge -1, SMILES CCCCCCCCCCCC(=O)OCC(COP(=O)([O-])O)OC(=O)CCCCCCCCCCC
- CDP-1,2-didodecanoylglycerol (MNXM4507; biggM:cdpdddecg), C36H63N3O15P2, charge -2, SMILES CCCCCCCCCCCC(=O)OCC(COP(=O)([O-])OP(=O)([O-])OCC1OC(N2C=CC(N)=NC2=O)C(O)C1O)OC(=O)CCCCCCCCCCC
- H2O (WATER; mnx:WATER), H2O, charge 0, SMILES [H]O[H]
EC numbers: 3.6.1.26 (CDP-diacylglycerol diphosphatase)

The same reaction in each source database:
- BiGG CDAPPA120 (CDP-Diacylglycerol pyrophostatase (n-C12:0)): CMP C9H12N3O8P + 2 H+ + 1,2-didodecanoyl-sn-glycerol 3-phosphate = CDP-1,2-didodecanoylglycerol + H2O H2O
- ModelSEED rxn08199 (CDP-Diacylglycerol pyrophostatase (n-C12:0); CDAPPA120): H2O + CDP-1,2-didodecanoylglycerol = CMP + H+ + 1,2-didodecanoyl-sn-glycerol 3-phosphate
- VMH CDAPPA120: Water + CDP-1,2-didodecanoylglycerol => 2 h + CMP + 1,2-didodecanoyl-sn-glycerol 3-phosphate
